MetaCyc pathway class: Sulfur-Containing Secondary Compound Biosynthesis

ModelSEED biochemistry holds 55 reactions in this class.

Broader classes: Secondary Metabolite Biosynthesis

Narrower classes: Taurine Biosynthesis

Pathways whose reactions all fall in this class (11):
- (Z)-butanethial-S-oxide biosynthesis (3 reactions)
- (Z)-phenylmethanethial S-oxide biosynthesis (6 reactions)
- 3-methylthiopropanoate biosynthesis (1 reactions)
- alliin metabolism (12 reactions)
- ethiin metabolism (7 reactions)
- felinine and 3-methyl-3-sulfanylbutan-1-ol biosynthesis (5 reactions)
- methiin metabolism (7 reactions)
- propanethial S-oxide biosynthesis (11 reactions)
- superpathway of Allium flavor precursors (27 reactions)
- taurine biosynthesis I (5 reactions)
- taurine biosynthesis II (4 reactions)